# LytT regulon

Organism: Bacillus pumilus SAFR-032
Source: RegPrecise 3
Regulator type: Transcription factor
Size: 2 genes in 1 operons
Method: comparative genomics reconstruction; positions are relative to the first gene's start codon

Regulated operons:
- lrgA-lrgB. Sites: TATTTGTATTTC-(9)-TTTCTGCATTTC at -125 (score 9); TTTCTGCATTTC-(9)-ATCCGGCGAGTT at -104 (score 7.5). Genes: lrgA (BPUM_2534): Antiholin-like protein LrgA; lrgB (BPUM_2533): LrgA-associated membrane protein LrgB.

Biological process: Penicillin resistance
Regulator family: LytTR
Regulator locus tag: BPUM_2535
Regulog: LytT - Bacillales
